Organism: Homo sapiens

Regulation collected from pathway and interaction resources:
1. BIRC6+RPS27A complex activates [this gene product] [SIGNOR; PMID 34199813]
2. BIRC6+UBA52 complex activates [this gene product] [SIGNOR; PMID 34199813]
3. BIRC6+UBB complex activates [this gene product] [SIGNOR; PMID 34199813]
4. BIRC6+UBC complex activates [this gene product] [SIGNOR; PMID 34199813]
5. RPS27A+UBE2A complex activates [this gene product] [SIGNOR; PMID 34199813]
6. RPS27A+UBE2B complex activates [this gene product] [SIGNOR; PMID 34199813]
7. RPS27A+UBE2C complex activates [this gene product] [SIGNOR; PMID 34199813]
8. RPS27A+UBE2D1 complex activates [this gene product] [SIGNOR; PMID 34199813]
9. RPS27A+UBE2D2 complex activates [this gene product] [SIGNOR; PMID 34199813]
10. RPS27A+UBE2D3 complex activates [this gene product] [SIGNOR; PMID 34199813]
11. RPS27A+UBE2D4 complex activates [this gene product] [SIGNOR; PMID 34199813]
12. RPS27A+UBE2E1 complex activates [this gene product] [SIGNOR; PMID 34199813]
13. RPS27A+UBE2E2 complex activates [this gene product] [SIGNOR; PMID 34199813]
14. RPS27A+UBE2E3 complex activates [this gene product] [SIGNOR; PMID 34199813]
15. RPS27A+UBE2G1 complex activates [this gene product] [SIGNOR; PMID 34199813]
16. RPS27A+UBE2G2 complex activates [this gene product] [SIGNOR; PMID 34199813]
17. RPS27A+UBE2H complex activates [this gene product] [SIGNOR; PMID 34199813]
18. RPS27A+UBE2I complex activates [this gene product] [SIGNOR; PMID 34199813]
19. RPS27A+UBE2J1 complex activates [this gene product] [SIGNOR; PMID 34199813]
20. RPS27A+UBE2J2 complex activates [this gene product] [SIGNOR; PMID 34199813]
21. RPS27A+UBE2K complex activates [this gene product] [SIGNOR; PMID 34199813]
22. RPS27A+UBE2L3 complex activates [this gene product] [SIGNOR; PMID 34199813]
23. RPS27A+UBE2L5 complex activates [this gene product] [SIGNOR; PMID 34199813]
24. RPS27A+UBE2L6 complex activates [this gene product] [SIGNOR; PMID 34199813]
25. RPS27A+UBE2M complex activates [this gene product] [SIGNOR; PMID 34199813]
26. RPS27A+UBE2N complex activates [this gene product] [SIGNOR; PMID 34199813]
27. RPS27A+UBE2NL complex activates [this gene product] [SIGNOR; PMID 34199813]
28. RPS27A+UBE2Q1 complex activates [this gene product] [SIGNOR; PMID 34199813]
29. RPS27A+UBE2Q2 complex activates [this gene product] [SIGNOR; PMID 34199813]
30. RPS27A+UBE2R2 complex activates [this gene product] [SIGNOR; PMID 34199813]
31. RPS27A+UBE2S complex activates [this gene product] [SIGNOR; PMID 34199813]
32. RPS27A+UBE2T complex activates [this gene product] [SIGNOR; PMID 34199813]
33. RPS27A+UBE2U complex activates [this gene product] [SIGNOR; PMID 34199813]
34. RPS27A+UBE2V1 complex activates [this gene product] [SIGNOR; PMID 34199813]
35. RPS27A+UBE2V2 complex activates [this gene product] [SIGNOR; PMID 34199813]
36. RPS27A+UBE2W complex activates [this gene product] [SIGNOR; PMID 34199813]
37. RPS27A+UBE2Z complex activates [this gene product] [SIGNOR; PMID 34199813]
38. UBA52+UBE2A complex activates [this gene product] [SIGNOR; PMID 34199813]
39. UBA52+UBE2B complex activates [this gene product] [SIGNOR; PMID 34199813]
40. UBA52+UBE2C complex activates [this gene product] [SIGNOR; PMID 34199813]
41. UBA52+UBE2D1 complex activates [this gene product] [SIGNOR; PMID 34199813]
42. UBA52+UBE2D2 complex activates [this gene product] [SIGNOR; PMID 34199813]
43. UBA52+UBE2D3 complex activates [this gene product] [SIGNOR; PMID 34199813]
44. UBA52+UBE2D4 complex activates [this gene product] [SIGNOR; PMID 34199813]
45. UBA52+UBE2E1 complex activates [this gene product] [SIGNOR; PMID 34199813]
46. UBA52+UBE2E2 complex activates [this gene product] [SIGNOR; PMID 34199813]
47. UBA52+UBE2E3 complex activates [this gene product] [SIGNOR; PMID 34199813]
48. UBA52+UBE2G1 complex activates [this gene product] [SIGNOR; PMID 34199813]
49. UBA52+UBE2G2 complex activates [this gene product] [SIGNOR; PMID 34199813]
50. UBA52+UBE2H complex activates [this gene product] [SIGNOR; PMID 34199813]
51. UBA52+UBE2I complex activates [this gene product] [SIGNOR; PMID 34199813]
52. UBA52+UBE2J1 complex activates [this gene product] [SIGNOR; PMID 34199813]
53. UBA52+UBE2J2 complex activates [this gene product] [SIGNOR; PMID 34199813]
54. UBA52+UBE2K complex activates [this gene product] [SIGNOR; PMID 34199813]
55. UBA52+UBE2L3 complex activates [this gene product] [SIGNOR; PMID 34199813]
56. UBA52+UBE2L5 complex activates [this gene product] [SIGNOR; PMID 34199813]
57. UBA52+UBE2L6 complex activates [this gene product] [SIGNOR; PMID 34199813]
58. UBA52+UBE2M complex activates [this gene product] [SIGNOR; PMID 34199813]
59. UBA52+UBE2N complex activates [this gene product] [SIGNOR; PMID 34199813]
60. UBA52+UBE2NL complex activates [this gene product] [SIGNOR; PMID 34199813]
61. UBA52+UBE2Q1 complex activates [this gene product] [SIGNOR; PMID 34199813]
62. UBA52+UBE2Q2 complex activates [this gene product] [SIGNOR; PMID 34199813]
63. UBA52+UBE2R2 complex activates [this gene product] [SIGNOR; PMID 34199813]
64. UBA52+UBE2S complex activates [this gene product] [SIGNOR; PMID 34199813]
65. UBA52+UBE2T complex activates [this gene product] [SIGNOR; PMID 34199813]
66. UBA52+UBE2U complex activates [this gene product] [SIGNOR; PMID 34199813]
67. UBA52+UBE2V1 complex activates [this gene product] [SIGNOR; PMID 34199813]
68. UBA52+UBE2V2 complex activates [this gene product] [SIGNOR; PMID 34199813]
69. UBA52+UBE2W complex activates [this gene product] [SIGNOR; PMID 34199813]
70. UBA52+UBE2Z complex activates [this gene product] [SIGNOR; PMID 34199813]
71. UBB+UBE2A complex activates [this gene product] [SIGNOR; PMID 34199813]
72. UBB+UBE2B complex activates [this gene product] [SIGNOR; PMID 34199813]
73. UBB+UBE2C complex activates [this gene product] [SIGNOR; PMID 34199813]
74. UBB+UBE2D1 complex activates [this gene product] [SIGNOR; PMID 34199813]
75. UBB+UBE2D2 complex activates [this gene product] [SIGNOR; PMID 34199813]
76. UBB+UBE2D3 complex activates [this gene product] [SIGNOR; PMID 34199813]
77. UBB+UBE2D4 complex activates [this gene product] [SIGNOR; PMID 34199813]
78. UBB+UBE2E1 complex activates [this gene product] [SIGNOR; PMID 34199813]
79. UBB+UBE2E2 complex activates [this gene product] [SIGNOR; PMID 34199813]
80. UBB+UBE2E3 complex activates [this gene product] [SIGNOR; PMID 34199813]
81. UBB+UBE2G1 complex activates [this gene product] [SIGNOR; PMID 34199813]
82. UBB+UBE2G2 complex activates [this gene product] [SIGNOR; PMID 34199813]
83. UBB+UBE2H complex activates [this gene product] [SIGNOR; PMID 34199813]
84. UBB+UBE2I complex activates [this gene product] [SIGNOR; PMID 34199813]
85. UBB+UBE2J1 complex activates [this gene product] [SIGNOR; PMID 34199813]
86. UBB+UBE2J2 complex activates [this gene product] [SIGNOR; PMID 34199813]
87. UBB+UBE2K complex activates [this gene product] [SIGNOR; PMID 34199813]
88. UBB+UBE2L3 complex activates [this gene product] [SIGNOR; PMID 34199813]
89. UBB+UBE2L5 complex activates [this gene product] [SIGNOR; PMID 34199813]
90. UBB+UBE2L6 complex activates [this gene product] [SIGNOR; PMID 34199813]
91. UBB+UBE2M complex activates [this gene product] [SIGNOR; PMID 34199813]
92. UBB+UBE2N complex activates [this gene product] [SIGNOR; PMID 34199813]
93. UBB+UBE2NL complex activates [this gene product] [SIGNOR; PMID 34199813]
94. UBB+UBE2Q1 complex activates [this gene product] [SIGNOR; PMID 34199813]
95. UBB+UBE2Q2 complex activates [this gene product] [SIGNOR; PMID 34199813]
96. UBB+UBE2R2 complex activates [this gene product] [SIGNOR; PMID 34199813]
97. UBB+UBE2S complex activates [this gene product] [SIGNOR; PMID 34199813]
98. UBB+UBE2T complex activates [this gene product] [SIGNOR; PMID 34199813]
99. UBB+UBE2U complex activates [this gene product] [SIGNOR; PMID 34199813]
100. UBB+UBE2V1 complex activates [this gene product] [SIGNOR; PMID 34199813]
101. UBB+UBE2V2 complex activates [this gene product] [SIGNOR; PMID 34199813]
102. UBB+UBE2W complex activates [this gene product] [SIGNOR; PMID 34199813]
103. UBB+UBE2Z complex activates [this gene product] [SIGNOR; PMID 34199813]
104. UBC+UBE2A complex activates [this gene product] [SIGNOR; PMID 34199813]
105. UBC+UBE2B complex activates [this gene product] [SIGNOR; PMID 34199813]
106. UBC+UBE2C complex activates [this gene product] [SIGNOR; PMID 34199813]
107. UBC+UBE2D1 complex activates [this gene product] [SIGNOR; PMID 34199813]
108. UBC+UBE2D2 complex activates [this gene product] [SIGNOR; PMID 34199813]
109. UBC+UBE2D3 complex activates [this gene product] [SIGNOR; PMID 34199813]
110. UBC+UBE2D4 complex activates [this gene product] [SIGNOR; PMID 34199813]
111. UBC+UBE2E1 complex activates [this gene product] [SIGNOR; PMID 34199813]
112. UBC+UBE2E2 complex activates [this gene product] [SIGNOR; PMID 34199813]
113. UBC+UBE2E3 complex activates [this gene product] [SIGNOR; PMID 34199813]
114. UBC+UBE2G1 complex activates [this gene product] [SIGNOR; PMID 34199813]
115. UBC+UBE2G2 complex activates [this gene product] [SIGNOR; PMID 34199813]
116. UBC+UBE2H complex activates [this gene product] [SIGNOR; PMID 34199813]
117. UBC+UBE2I complex activates [this gene product] [SIGNOR; PMID 34199813]
118. UBC+UBE2J1 complex activates [this gene product] [SIGNOR; PMID 34199813]
119. UBC+UBE2J2 complex activates [this gene product] [SIGNOR; PMID 34199813]
120. UBC+UBE2K complex activates [this gene product] [SIGNOR; PMID 34199813]
121. UBC+UBE2L3 complex activates [this gene product] [SIGNOR; PMID 34199813]
122. UBC+UBE2L5 complex activates [this gene product] [SIGNOR; PMID 34199813]
123. UBC+UBE2L6 complex activates [this gene product] [SIGNOR; PMID 34199813]
124. UBC+UBE2M complex activates [this gene product] [SIGNOR; PMID 34199813]
125. UBC+UBE2N complex activates [this gene product] [SIGNOR; PMID 34199813]
126. UBC+UBE2NL complex activates [this gene product] [SIGNOR; PMID 34199813]
127. UBC+UBE2Q1 complex activates [this gene product] [SIGNOR; PMID 34199813]
128. UBC+UBE2Q2 complex activates [this gene product] [SIGNOR; PMID 34199813]
129. UBC+UBE2R2 complex activates [this gene product] [SIGNOR; PMID 34199813]
130. UBC+UBE2S complex activates [this gene product] [SIGNOR; PMID 34199813]
131. UBC+UBE2T complex activates [this gene product] [SIGNOR; PMID 34199813]
132. UBC+UBE2U complex activates [this gene product] [SIGNOR; PMID 34199813]
133. UBC+UBE2V1 complex activates [this gene product] [SIGNOR; PMID 34199813]
134. UBC+UBE2V2 complex activates [this gene product] [SIGNOR; PMID 34199813]
135. UBC+UBE2W complex activates [this gene product] [SIGNOR; PMID 34199813]
136. UBC+UBE2Z complex activates [this gene product] [SIGNOR; PMID 34199813]

Intercellular roles and location: intracellular, transmembrane

Target: TMEM129
Identifier: A0AVI4
Protein name: E3 ubiquitin-protein ligase TM129